Causal activity model. Organism: Danio rerio.

1. activity of naa80 [PMID 39384430]
   is causally upstream of or within N-terminal protein amino acid acetylation [PMID 39384430]
2. activity of naa80 [PMID 39384430]
   is causally upstream of or within stereocilium maintenance [PMID 39384430]

Gene products: naa80

Model: Stereocilium maintenance enabled by naa80 Drer